Relations of Homo sapiens PIGZ in KEGG, through Pathway Commons
The pairs below are inferred automatically from reactions and complexes. Any citations are for those, not for the pair itself.

PIGZ catalyses a step that follows the step catalysed by PIGB [PMID 8861954, 15208306]; PIGV; POMT1.
PIGZ catalyses a step that precedes the step catalysed by PIGB; PIGV; POMT1.